SynGO synapse annotation of Sdcbp
Organism: Rattus norvegicus
Type: Gene Ontology causal activity model
Rationale: The authors use a co-culture assay to observe VGLut1 co-localizing patches of a synaptophysin-GFP reporter protein This assay measures the recruitment of SVs. Fig. 2B shows that overexpression of a truncated syntenin-1 construct that presumably acts as a dominant negative protein blocks the ability of EphB2 to mediate a trans-synaptic synaptogenic effect. Using a knock-dwon approach, Fig. 2C shows that syntenin-1 is required in presynaptic neurons so that postsynaptic EphB2 can mediate. Experimental description: "Primary dissociated cortical neurons were prepared from embryonic day 17 (E17) to E18 rats" 22/6/2017 Pim Syntenin dom neg. protein expressed in neurons was traced back to PMID:16421316 and is of *rat* species. Literal: " Rat syntenin-1 was subcloned into pFLAG-CMV2..."

Annotated activities:
1. activity of Sdcbp [RNAi, cell-based assay, confocal microscopy, immunodetection assay: PMID 19915143]
   part of: presynapse assembly (occurs in cerebral cortex) [PMID 19915143]

Gene products: Sdcbp